UBE2G2: pathway-derived functional interactions
Reactome functional interaction network. Organism: Homo sapiens.

UBE2G2 is functionally linked, without direction, to [same complex, shared input] RPS27A, UBA52, UBB, UBC.
UBE2G2 is functionally linked, without direction, to [shared input] UBA1, UBA6.